Protein ubiquitination in Saccharomyces cerevisiae (strain ATCC 204508 / S288c) (Baker's yeast) (part 2 of 2)

Class: Protein modification

Member: Peroxisome assembly protein 12, gene PEX12 (YMR026C), UniProt Q04370
  Location: Peroxisome membrane; Multi-pass membrane protein
  Function: Component of a retrotranslocation channel required for peroxisome organization by mediating export of the PEX5 receptor from peroxisomes to the cytosol, thereby promoting PEX5 recycling (PubMed:11370741, PubMed:19687296, PubMed:22471590, PubMed:35768507, PubMed:9090384). The retrotranslocation channel is composed of PEX2, PEX10 and PEX12; each subunit contributing transmembrane segments that coassemble into an open channel that specifically allows the passage of PEX5 through the peroxisomal membrane (PubMed:35768507). PEX12 also regulates PEX5 recycling by activating the E3 ubiquitin-protein ligase activity of PEX10 (PubMed:35768507). When PEX5 recycling is compromised, PEX12 stimulates PEX10-mediated polyubiquitination of PEX5, leading to its subsequent degradation (PubMed:35768507).
  Evidence for the pathway: experimental (PMID:19687296, PMID:22471590, PMID:35768507)
Member: Peroxisomal biogenesis factor 2, gene PEX2 (YJL210W), UniProt P32800, EC 2.3.2.36
  [E2 ubiquitin-conjugating enzyme]-S-ubiquitinyl-L-cysteine + [acceptor protein]-L-cysteine = [E2 ubiquitin-conjugating enzyme]-L-cysteine + [acceptor protein]-S-ubiquitinyl-L-cysteine. PMID:35768507
  Location: Peroxisome membrane; Multi-pass membrane protein
  Evidence for the pathway: experimental (PMID:19687296, PMID:22471590, PMID:35768507)
Member: Ubiquitin-conjugating enzyme E2 enzyme activator PEX22, gene PEX22 (YAL055W), UniProt P39718
  Location: Peroxisome membrane; Single-pass membrane protein; Cytoplasmic side
  Function: Assists in the ubiquitination of peroxisomal proteins by anchoring ubiquitin-conjugating enzyme E2 PEX4 to the peroxisomal membrane (PubMed:17452527, PubMed:22085930, PubMed:25162638). Also stimulates PEX4 enzymatic activity (PubMed:22085930, PubMed:25162638).
  Evidence for the pathway: experimental (PMID:22085930, PMID:25162638)
Member: Ubiquitin-conjugating enzyme E2 PEX4, gene PEX4 (YGR133W), UniProt P29340, EC 2.3.2.23
  S-ubiquitinyl-[E1 ubiquitin-activating enzyme]-L-cysteine + [E2 ubiquitin-conjugating enzyme]-L-cysteine = [E1 ubiquitin-activating enzyme]-L-cysteine + S-ubiquitinyl-[E2 ubiquitin-conjugating enzyme]-L-cysteine. PMID:17452527
  Regulation: Its catalytic activity is stimulated by PEX22.
  Location: Peroxisome membrane; Peripheral membrane protein; Cytoplasmic side
  Evidence for the pathway: experimental (PMID:17452527)
Member: E3 ubiquitin-protein ligase PIB1, gene PIB1 (YDR313C), UniProt Q06651, EC 2.3.2.27
  S-ubiquitinyl-[E2 ubiquitin-conjugating enzyme]-L-cysteine + [acceptor protein]-L-lysine = [E2 ubiquitin-conjugating enzyme]-L-cysteine + N(6)-ubiquitinyl-[acceptor protein]-L-lysine.
  Location: Endosome membrane; Peripheral membrane protein. Vacuole membrane; Peripheral membrane protein
  Function: Functions as an E3 ubiquitin-protein ligase. Binds phospholipid vesicles containing phosphatidylinositol 3-phosphate.
Member: Pre-mRNA-processing factor 19, gene PRP19 (YLL036C), UniProt P32523, EC 2.3.2.27
  S-ubiquitinyl-[E2 ubiquitin-conjugating enzyme]-L-cysteine + [acceptor protein]-L-lysine = [E2 ubiquitin-conjugating enzyme]-L-cysteine + N(6)-ubiquitinyl-[acceptor protein]-L-lysine. PMID:12627222
  Location: Nucleus
  Evidence for the pathway: experimental (PMID:12627222)
Member: Postreplication repair E3 ubiquitin-protein ligase RAD18, gene RAD18 (YCR066W), UniProt P10862, EC 2.3.2.27
  S-ubiquitinyl-[E2 ubiquitin-conjugating enzyme]-L-cysteine + [acceptor protein]-L-lysine = [E2 ubiquitin-conjugating enzyme]-L-cysteine + N(6)-ubiquitinyl-[acceptor protein]-L-lysine. PMID:12226657
  Location: Nucleus
  Evidence for the pathway: experimental (PMID:12226657)
Member: DNA-dependent ATPase/E3 ubiquitin-protein ligase RAD5, gene RAD5 (YLR032W), UniProt P32849, EC 2.3.2.27, 3.6.4.-
  S-ubiquitinyl-[E2 ubiquitin-conjugating enzyme]-L-cysteine + [acceptor protein]-L-lysine = [E2 ubiquitin-conjugating enzyme]-L-cysteine + N(6)-ubiquitinyl-[acceptor protein]-L-lysine. PMID:25690888, PMID:12496280
  ATP + H2O => ADP + phosphate + H(+) [RHEA:13065] PMID:17936713, PMID:7961763
  Cofactors: Mg(2+), Mn(2+), Ca(2+)
  Location: Nucleus. Chromosome
  Function: Promotes two parallel branches of the DNA damage tolerance (DDT) pathway (also known as the post-replication repair (PRR) pathway) that bypass replication-blocking lesions without removing them; the translesion DNA synthesis (TLS) branch and the template-switching (TS) branch (PubMed:10880451, PubMed:10924462, PubMed:11884624, PubMed:12226657, PubMed:12496280, PubMed:1324406, PubMed:17936713, PubMed:23142547, PubMed:25690888, PubMed:27001510, PubMed:29742437, PubMed:31350889, PubMed:33436623, PubMed:36623584, PubMed:37594077, PubMed:7961763, PubMed:9016623). To facilitate translesion DNA synthesis, recruits deoxycytidyl transferase/scaffolding protein REV1 to monoubiquitinated POL30/PCNA; this is required for translesion synthesis at 1,N6-ethenoadenine DNA adducts (PubMed:23142547, PubMed:27001510, PubMed:37594077). To initiate template-switching, catalyzes the 'Lys-63'-linked polyubiquitination of monoubiquitinated POL30/PCNA, in conjunction with the ubiquitin-conjugating enzymes MMS2 and UBC13 (PubMed:10880451, PubMed:11884624, PubMed:12226657, PubMed:12496280). In the chicken foot model of template switching, drives the ATP-dependent unwinding of the leading arm, which results in replication fork reversal and formation of a four-way DNA junction termed a chicken foot intermediate (PubMed:1324406, PubMed:17936713, PubMed:25690888, PubMed:29742437, PubMed:31350889, PubMed:33436623, PubMed:36623584, PubMed:7961763). In the chicken foot intermediate, the template is switched from the stalled leading strand to the newly synthesized sister/lagging strand, that can be extended by DNA polymerases; this results in the bypass of the DNA damage in the leading strand once the extended chicken foot is converted back to a replication fork (PubMed:1324406, PubMed:17936713, PubMed:25690888, PubMed:29742437, PubMed:31350889, PubMed:33436623, PubMed:36623584, PubMed:7961763). The enzyme reportedly lacks classical helicase activity; its ATPase activity is dependent upon binding of replication fork-like DNA, and it has been shown to catalyze the concerted unwinding and annealing of nascent and parental strands without exposing extended single-stranded regions, or to only unwind the leading arm (PubMed:17936713, PubMed:25690888, PubMed:7961763). Has also been implicated in double-strand break repair, possibly by circumventing non-homologous end-joining (PubMed:16224103, PubMed:9016623).
  Evidence for the pathway: experimental (PMID:25690888)
Member: Ubiquitin-conjugating enzyme E2 2, gene RAD6 (YGL058W), UniProt P06104, EC 2.3.2.23
  S-ubiquitinyl-[E1 ubiquitin-activating enzyme]-L-cysteine + [E2 ubiquitin-conjugating enzyme]-L-cysteine = [E1 ubiquitin-activating enzyme]-L-cysteine + S-ubiquitinyl-[E2 ubiquitin-conjugating enzyme]-L-cysteine. PMID:34789879
  Location: Cytoplasm. Nucleus
  Evidence for the pathway: experimental (PMID:34789879)
Member: E3 ubiquitin-protein ligase listerin, gene RKR1 (YMR247C), UniProt Q04781, EC 2.3.2.27
  S-ubiquitinyl-[E2 ubiquitin-conjugating enzyme]-L-cysteine + [acceptor protein]-L-lysine = [E2 ubiquitin-conjugating enzyme]-L-cysteine + N(6)-ubiquitinyl-[acceptor protein]-L-lysine. PMID:17283062, PMID:27385828
  Location: Nucleus. Cytoplasm, cytosol
  Function: E3 ubiquitin-protein ligase component of the ribosome quality control complex (RQC), a ribosome-associated complex that mediates ubiquitination and extraction of incompletely synthesized nascent chains for proteasomal degradation (PubMed:23178123, PubMed:26055716, PubMed:26934223, PubMed:27385828, PubMed:31133701, PubMed:36804914). Mediates ubiquitination of proteins derived from mRNAs lacking stop codons (non-stop proteins) and other translation arrest products induced by poly-lysine sequences and tandem rare codons (PubMed:20835226, PubMed:23825054, PubMed:24261871, PubMed:26934223, PubMed:31133701). Ubiquitination leads to CDC48 recruitment for extraction and degradation of the incomplete translation product (PubMed:26055716, PubMed:27129255). May indirectly play a role in chromatin function and transcription (PubMed:17283062).
  Evidence for the pathway: experimental (PMID:17283062, PMID:27385828)
Member: E3 ubiquitin-protein ligase RMD5, gene RMD5 (YDR255C), UniProt Q12508, EC 2.3.2.27
  S-ubiquitinyl-[E2 ubiquitin-conjugating enzyme]-L-cysteine + [acceptor protein]-L-lysine = [E2 ubiquitin-conjugating enzyme]-L-cysteine + N(6)-ubiquitinyl-[acceptor protein]-L-lysine. PMID:18508925, PMID:12686616
  Location: Cytoplasm
  Evidence for the pathway: experimental (PMID:12686616, PMID:18508925)
Member: E3 ubiquitin-protein ligase RSP5, gene RSP5 (YER125W), UniProt P39940, EC 2.3.2.26
  S-ubiquitinyl-[E2 ubiquitin-conjugating enzyme]-L-cysteine + [acceptor protein]-L-lysine = [E2 ubiquitin-conjugating enzyme]-L-cysteine + N(6)-ubiquitinyl-[acceptor protein]-L-lysine. PMID:19920177, PMID:30893611
  Location: Cytoplasm. Nucleus. Cytoplasm, cytoskeleton, actin patch
  Evidence for the pathway: experimental (PMID:30893611)
Member: Cullin-8, gene RTT101 (YJL047C), UniProt P47050
  Location: Cytoplasm. Nucleus
  Function: Core component of multiple cullin-RING-based E3 ubiquitin-protein ligase complexes (CRLs), which mediate the ubiquitination of target proteins. As a scaffold protein may contribute to catalysis through positioning of the substrate and the ubiquitin-conjugating enzyme. The CRL associates with CDC34 as the E2 ubiquitin-conjugating enzyme. The functional specificity of the CRL depends on the type of the associated substrate receptor protein. RTT101(MMS1-MMS22) promotes fork progression through damaged DNA or natural pause sites by stabilizing replication proteins like the replication fork-pausing complex (FPC) and leading-strand polymerase at stalled replication forks. RTT101(MMS1-MMS22) ubiquitinates the acetylated histones H3K56ac-H4 at lysine residues H3K121, H3K122 and H3K125. Ubiquitination is required for efficient histone deposition during replication-coupled nucleosome assembly, probably by facilitating the transfer of H3-H4 from ASF1 to other chaperones involved in histone deposition. RTT101(MMS1-CRT10) may regulate nucleotide synthesis through transcriptional regulation of ribonucleotide reductase. RTT101(MMS1) is also involved in the non-functional rRNA decay (NRD) of 25S rRNA through the selective, ubiquitination-dependent degradation of non-functional ribosomal particles. Ubiquitinates the FACT (facilitates chromatin transcription) complex subunit SPT16 in an MMS1-independent manner. Involved in regulation of Ty1 transposition and protects the genome from Ty1 integration upstream of tRNA genes.
Member: SCF-associated factor 1, gene SAF1 (YBR280C), UniProt P38352
  Function: Substrate recognition component of a SCF (SKP1-CUL1-F-box protein) E3 ubiquitin-protein ligase complex which mediates the ubiquitination and subsequent proteasomal degradation of target proteins. Targets AAH1 adenine deaminase for proteasome-dependent degradation upon entry into quiescence. Targets also URA7.
Member: Suppressor of kinetochore protein 1, gene SKP1 (YDR328C), UniProt P52286
  Location: Cytoplasm. Nucleus. Chromosome, centromere, kinetochore
  Function: Essential component of the E3 ubiquitin ligase complex SCF (SKP1-CUL1-F-box protein) ubiquitin ligase complex, which mediates the ubiquitination and subsequent proteasomal degradation of target proteins like phosphorylated SIC1. Participates in the attachment of chromosomes to the spindle. Acts as a regulatory component of the centromere DNA-binding protein complex CBF3, which is essential for chromosome segregation and movement of centromeres along microtubules. CBF3 is required for the recruitment of other kinetochore complexes to CEN DNA. It plays a role in the attachment of chromosomes to the spindle and binds selectively to a highly conserved DNA sequence called CDEIII, found in centromeres and in several promoters. The association of CBF3C with CBF3D and SGT1 is required for CBF3C activation and CBF3 assembly. SKP1/CBF3D could retrieve cyclins or cyclin-CDK-like proteins into the kinetochore thus providing cell cycle-regulated kinetochore activity. Involved in the regulation of methionine biosynthesis genes. Facilitates association of CDC53 with CDC4 and of ROY1 with YPT52.
Member: F-box protein SKP2, gene SKP2 (YNL311C), UniProt P42843
  Location: Cytoplasm
  Function: Substrate recognition component of a SCF (SKP1-CUL1-F-box protein) E3 ubiquitin-protein ligase complex which mediates the ubiquitination and subsequent proteasomal degradation of target proteins. Probably recognizes and binds to phosphorylated target proteins (By similarity). Regulates protein levels of sulfur metabolism enzymes. The SCF(SKP2) complex may regulate some transcription factors or regulators of cysteine and methionine biosynthesis.
Member: E3 ubiquitin-protein ligase complex SLX5-SLX8 subunit SLX5, gene SLX5 (YDL013W), UniProt P32828, EC 2.3.2.27
  S-ubiquitinyl-[E2 ubiquitin-conjugating enzyme]-L-cysteine + [acceptor protein]-L-lysine = [E2 ubiquitin-conjugating enzyme]-L-cysteine + N(6)-ubiquitinyl-[acceptor protein]-L-lysine. PMID:18032921
  Location: Nucleus. Chromosome. Chromosome, centromere, kinetochore. Chromosome, centromere
  Evidence for the pathway: experimental (PMID:18032921)
Member: E3 ubiquitin-protein ligase complex SLX5-SLX8 subunit SLX8, gene SLX8 (YER116C), UniProt P40072, EC 2.3.2.27
  S-ubiquitinyl-[E2 ubiquitin-conjugating enzyme]-L-cysteine + [acceptor protein]-L-lysine = [E2 ubiquitin-conjugating enzyme]-L-cysteine + N(6)-ubiquitinyl-[acceptor protein]-L-lysine. PMID:18032921
  Location: Nucleus. Chromosome, centromere, kinetochore
  Function: Component of the SUMO-targeted ubiquitin ligase (STUbL) complex SLX5/SLX8 that mediates ubiquitination and subsequent desumoylation of sumoylated proteins and proteins containing SUMO-like domains for their degradation (PubMed:11139495, PubMed:16325482, PubMed:17669696, PubMed:17848550, PubMed:18032921, PubMed:18499666, PubMed:18948542, PubMed:31015336). The STUbL complex SLX5/SLX8 stimulates ubiquitin conjugating enzymes, including UBC1, UBC4, UBC5 and UBC13-MMS2, and mediates the proteolytic down-regulation of sumoylated proteins (PubMed:18032921). The STUbL complex SLX5/SLX8 is involved in ubiquitin-mediated degradation of histone variant CSE4, preventing mislocalization to euchromatin (PubMed:26960795). The complex plays an essential role in maintenance of chromosome stability and links SUMO-dependent ubiquitination to a centromere-specific function during mitosis (PubMed:23785440). The complex is involved in proteolysis of spindle positioning protein KAR9 and ensures correct spindle function by regulating levels of microtubule-associated proteins (PubMed:26906737). During replication, the complex helps to prevent DNA lesions via recombination and has a role in localizing the DNA damage protein DCD2 (PubMed:16325482, PubMed:17591698). The complex especially ubiquitinates the nuclease YEN1 and prevents persistent accumulation of a fraction of YEN1 associated with sites of activity in late G2/M and helps maintain the balance between pro- and anti-crossover pathways during homologous recombination (PubMed:30479332). It is also involved in ubiquitin-mediated degradation of DNA repair proteins RAD52 and RAD57 (PubMed:18032921). Finally, the complex is recruited to distinct genomic hotspots of non-H2B protein ubiquitination (ub-hotspots) by the sumoylated transcription factor-like protein EUC1 where it ubiquitinates EUC1 and presumably other targets (PubMed:31015336).
Member: ERAD-associated E3 ubiquitin-protein ligase DOA10, gene SSM4 (YIL030C), UniProt P40318, EC 2.3.2.27
  S-ubiquitinyl-[E2 ubiquitin-conjugating enzyme]-L-cysteine + [acceptor protein]-L-lysine = [E2 ubiquitin-conjugating enzyme]-L-cysteine + N(6)-ubiquitinyl-[acceptor protein]-L-lysine. PMID:31445887
  Location: Endoplasmic reticulum membrane; Multi-pass membrane protein. Nucleus inner membrane; Multi-pass membrane protein
  Evidence for the pathway: experimental (PMID:31445887)
Member: Anaphase-promoting complex subunit SWM1, gene SWM1 (YDR260C), UniProt Q12379
  Function: Component of the anaphase promoting complex/cyclosome (APC/C), a cell cycle-regulated E3 ubiquitin-protein ligase complex that controls progression through mitosis and the G1 phase of the cell cycle. The APC/C is thought to confer substrate specificity and, in the presence of ubiquitin-conjugating E2 enzymes, it catalyzes the formation of protein-ubiquitin conjugates that are subsequently degraded by the 26S proteasome. In early mitosis, the APC/C is activated by CDC20 and targets securin PDS1, the B-type cyclin CLB5, and other anaphase inhibitory proteins for proteolysis, thereby triggering the separation of sister chromatids at the metaphase-to-anaphase transition. In late mitosis and in G1, degradation of CLB5 allows activation of the APC/C by CDH1, which is needed to destroy CDC20 and the B-type cyclin CLB2 to allow exit from mitosis and creating the low CDK state necessary for cytokinesis and for reforming prereplicative complexes in G1 prior to another round of replication. SWM1 is required for APC/C activity in meiosis.
Member: E3 ubiquitin-protein ligase TOM1, gene TOM1 (YDR457W), UniProt Q03280, EC 2.3.2.26
  S-ubiquitinyl-[E2 ubiquitin-conjugating enzyme]-L-cysteine + [acceptor protein]-L-lysine = [E2 ubiquitin-conjugating enzyme]-L-cysteine + N(6)-ubiquitinyl-[acceptor protein]-L-lysine.
  Location: Nucleus, nucleolus
  Function: Probable ubiquitin ligase protein involved in many cellular processes, such as transcription regulation, maintenance of nuclear structure, cell cycle, mRNA export and rRNA maturation. E3 ubiquitin ligase proteins mediate ubiquitination and subsequent proteasomal degradation of target proteins. Involved in transcription regulation by interacting, and probably mediating, ubiquitination of some subunit of the SAGA complex. Required for SPT7 ubiquitination. Participates in mRNA export from the nucleus by regulating the transport of hnRNP proteins. Required for the shuttling of hnRNP protein NAB2, probably by mediating ubiquitination of a protein associated with NAB2. Also required for full induction of the general stress and heat-shock responses. Involved in 18S rRNA maturation by affecting several early steps in the rRNA processing pathway.
Member: Transmembrane E3 ubiquitin-protein ligase 1, gene TUL1 (YKL034W), UniProt P36096, EC 2.3.2.27
  S-ubiquitinyl-[E2 ubiquitin-conjugating enzyme]-L-cysteine + [acceptor protein]-L-lysine = [E2 ubiquitin-conjugating enzyme]-L-cysteine + N(6)-ubiquitinyl-[acceptor protein]-L-lysine.
  Location: Golgi apparatus membrane; Multi-pass membrane protein
Member: Ubiquitin-activating enzyme E1 1, gene UBA1 (YKL210W), UniProt P22515, EC 6.2.1.45
  ATP + ubiquitin + [E1 ubiquitin-activating enzyme]-L-cysteine = AMP + diphosphate + S-ubiquitinyl-[E1 ubiquitin-activating enzyme]-L-cysteine. PMID:18662542, PMID:24816100, PMID:35970836
  Location: Cytoplasm. Nucleus
  Evidence for the pathway: experimental (PMID:1989885, PMID:24816100, PMID:35970836)
Member: Ubiquitin-conjugating enzyme E2 1, gene UBC1 (YDR177W), UniProt P21734, EC 2.3.2.23
  S-ubiquitinyl-[E1 ubiquitin-activating enzyme]-L-cysteine + [E2 ubiquitin-conjugating enzyme]-L-cysteine = [E1 ubiquitin-activating enzyme]-L-cysteine + S-ubiquitinyl-[E2 ubiquitin-conjugating enzyme]-L-cysteine.
  Evidence for the pathway: by sequence model
Member: Ubiquitin-conjugating enzyme E2-18 kDa, gene UBC11 (YOR339C), UniProt P52492, EC 2.3.2.23
  S-ubiquitinyl-[E1 ubiquitin-activating enzyme]-L-cysteine + [E2 ubiquitin-conjugating enzyme]-L-cysteine = [E1 ubiquitin-activating enzyme]-L-cysteine + S-ubiquitinyl-[E2 ubiquitin-conjugating enzyme]-L-cysteine.
  Evidence for the pathway: by sequence model
Member: Ubiquitin-conjugating enzyme E2 13, gene UBC13 (YDR092W), UniProt P52490, EC 2.3.2.23
  S-ubiquitinyl-[E1 ubiquitin-activating enzyme]-L-cysteine + [E2 ubiquitin-conjugating enzyme]-L-cysteine = [E1 ubiquitin-activating enzyme]-L-cysteine + S-ubiquitinyl-[E2 ubiquitin-conjugating enzyme]-L-cysteine. PMID:25690888
  Location: Cytoplasm, cytosol. Nucleus
  Evidence for the pathway: experimental (PMID:25690888)
Member: Ubiquitin-conjugating enzyme E2 4, gene UBC4 (YBR082C), UniProt P15731, EC 2.3.2.23
  S-ubiquitinyl-[E1 ubiquitin-activating enzyme]-L-cysteine + [E2 ubiquitin-conjugating enzyme]-L-cysteine = [E1 ubiquitin-activating enzyme]-L-cysteine + S-ubiquitinyl-[E2 ubiquitin-conjugating enzyme]-L-cysteine. PMID:2154373
  Evidence for the pathway: experimental (PMID:17550898)
Member: Ubiquitin-conjugating enzyme E2-16 kDa, gene UBC5 (YDR059C), UniProt P15732, EC 2.3.2.23
  S-ubiquitinyl-[E1 ubiquitin-activating enzyme]-L-cysteine + [E2 ubiquitin-conjugating enzyme]-L-cysteine = [E1 ubiquitin-activating enzyme]-L-cysteine + S-ubiquitinyl-[E2 ubiquitin-conjugating enzyme]-L-cysteine.
  Evidence for the pathway: by sequence model
Member: Ubiquitin-conjugating enzyme E2 6, gene UBC6 (YER100W), UniProt P33296, EC 2.3.2.23
  S-ubiquitinyl-[E1 ubiquitin-activating enzyme]-L-cysteine + [E2 ubiquitin-conjugating enzyme]-L-cysteine = [E1 ubiquitin-activating enzyme]-L-cysteine + S-ubiquitinyl-[E2 ubiquitin-conjugating enzyme]-L-cysteine.
  Location: Endoplasmic reticulum membrane
  Evidence for the pathway: by sequence model
Member: Ubiquitin-conjugating enzyme E2 7, gene UBC7 (YMR022W), UniProt Q02159, EC 2.3.2.23
  S-ubiquitinyl-[E1 ubiquitin-activating enzyme]-L-cysteine + [E2 ubiquitin-conjugating enzyme]-L-cysteine = [E1 ubiquitin-activating enzyme]-L-cysteine + S-ubiquitinyl-[E2 ubiquitin-conjugating enzyme]-L-cysteine. PMID:9172777
  Location: Endoplasmic reticulum membrane; Peripheral membrane protein; Cytoplasmic side
  Function: Catalyzes the covalent attachment of ubiquitin to other proteins. Functions in degradation of misfolded or regulated proteins localized in the endoplasmic reticulum (ER) lumen or membrane via the ubiquitin-proteasome system. Cognate E2 conjugating enzyme for the DOA10 ubiquitin ligase complex, which is part of the ERAD-C pathway responsible for the rapid degradation of membrane proteins with misfolded cytoplasmic domains, and of the HRD1 ubiquitin ligase complex, which is part of the ERAD-L and ERAD-M pathways responsible for the rapid degradation of soluble lumenal and membrane proteins with misfolded lumenal domains (ERAD-L), or ER-membrane proteins with misfolded transmembrane domains (ERAD-M). Involved in resistance to cadmium poisoning.
  Evidence for the pathway: by sequence model
Member: Ubiquitin-conjugating enzyme E2-24 kDa, gene UBC8 (YEL012W), UniProt P28263, EC 2.3.2.23
  S-ubiquitinyl-[E1 ubiquitin-activating enzyme]-L-cysteine + [E2 ubiquitin-conjugating enzyme]-L-cysteine = [E1 ubiquitin-activating enzyme]-L-cysteine + S-ubiquitinyl-[E2 ubiquitin-conjugating enzyme]-L-cysteine. PMID:1869573
  Location: Cytoplasm
  Evidence for the pathway: experimental (PMID:1869573)
Member: E3 ubiquitin-protein ligase UBR1, gene UBR1 (YGR184C), UniProt P19812, EC 2.3.2.27
  S-ubiquitinyl-[E2 ubiquitin-conjugating enzyme]-L-cysteine + [acceptor protein]-L-lysine = [E2 ubiquitin-conjugating enzyme]-L-cysteine + N(6)-ubiquitinyl-[acceptor protein]-L-lysine. PMID:10581257, PMID:18566452, PMID:34789879
  Evidence for the pathway: experimental (PMID:10581257, PMID:18566452, PMID:2209542, PMID:34789879)
Member: E3 ubiquitin-protein ligase UBR2, gene UBR2 (YLR024C), UniProt Q07963, EC 2.3.2.27
  S-ubiquitinyl-[E2 ubiquitin-conjugating enzyme]-L-cysteine + [acceptor protein]-L-lysine = [E2 ubiquitin-conjugating enzyme]-L-cysteine + N(6)-ubiquitinyl-[acceptor protein]-L-lysine.
  Location: Cytoplasm
  Function: E3 ubiquitin-protein ligase which probably functions outside the N-end rule pathway, since it lacks the residues essential for the degradation of N-end rule substrates. Mediates RPN4 ubiquitination and subsequent degradation.
Member: F-box protein UCC1, gene UCC1 (YLR224W), UniProt Q05947
  Function: Substrate recognition component of the SKP1-CUL1-F-box protein E3 ubiquitin-protein ligase complex SCF(UCC1) which mediates the ubiquitination and subsequent proteasomal degradation of target proteins (PubMed:10582239, PubMed:25982115). The SCF(UCC1) complex acts as a metabolic switch for the glyoxylate cycle and regulates the level of CIT2 protein to maintain citrate homeostasis (PubMed:25982115).
Member: E4 ubiquitin-protein ligase UFD2, gene UFD2 (YDL190C), UniProt P54860, EC 2.3.2.27
  S-ubiquitinyl-[E2 ubiquitin-conjugating enzyme]-L-cysteine + [acceptor protein]-L-lysine = [E2 ubiquitin-conjugating enzyme]-L-cysteine + N(6)-ubiquitinyl-[acceptor protein]-L-lysine. PMID:10089879
  Location: Cytoplasm. Nucleus
  Function: E4 ubiquitin chain-elongation enzyme specifically involved in polyubiquitin chain assembly. Binds to CDC48 and elongates mono- and diubiquitinated ERAD substrates presented by the UFD1-NPL4-CDC48/p97 (UNC) AAA ATPase complex to a chain length of 4 to 6 ubiquitin moieties. Delivers these polyubiquitinated substrates to RAD23 and DSK2, which target them to the proteasome. Has E3 ubiquitin-protein ligase activity, accepting ubiquitin from its cognate E2 ubiquitin-conjugating enzyme UBC4. Enhances ubiquitination at 'Lys-48', but not at 'Lys-29' of the Ub moiety. Promotes ubiquitin chain elongation at 'Lys-48' on the DOA10 substrate PEX29. Also involved in the proteolytic processing of the ER-bound transcription factor SPT23.
  Evidence for the pathway: experimental (PMID:10089879)
Member: Ubiquitin ligase complex F-box protein UFO1, gene UFO1 (YML088W), UniProt Q04511
  Function: Substrate recognition component of a SCF (SKP1-CUL1-F-box protein) E3 ubiquitin-protein ligase complex which mediates the ubiquitination and subsequent proteasomal degradation of target proteins. Probably recognizes and binds to phosphorylated target proteins (By similarity).
Member: F-box protein YDR131C, gene YDR131C, UniProt Q03899
  Location: Vacuole
  Function: Substrate recognition component of a SCF (SKP1-CUL1-F-box protein) E3 ubiquitin-protein ligase complex which mediates the ubiquitination and subsequent proteasomal degradation of target proteins. Probably recognizes and binds to phosphorylated target proteins (By similarity).
Member: F-box protein YDR306C, gene YDR306C, UniProt Q06640
  Function: Substrate recognition component of a SCF (SKP1-CUL1-F-box protein) E3 ubiquitin-protein ligase complex which mediates the ubiquitination and subsequent proteasomal degradation of target proteins. Probably recognizes and binds to phosphorylated target proteins (By similarity).
Member: F-box protein YLR352W, gene YLR352W, UniProt Q06479
  Function: Substrate recognition component of a SCF (SKP1-CUL1-F-box protein) E3 ubiquitin-protein ligase complex which mediates the ubiquitination and subsequent proteasomal degradation of target proteins. Probably recognizes and binds to phosphorylated target proteins (By similarity).
